Pathway: ether lipid biosynthesis
Organism: Mus musculus (Mouse)

Class: Glycerolipid metabolism

Member: Alkyldihydroxyacetonephosphate synthase, peroxisomal, gene Agps, UniProt Q8C0I1, EC 2.5.1.26
  a long chain fatty alcohol + a 1-acylglycerone 3-phosphate => a 1-O-alkylglycerone 3-phosphate + a long-chain fatty acid + H(+) [RHEA:36171] PMID:6833249
  1-hexadecanoylglycerone 3-phosphate + hexadecan-1-ol => 1-O-hexadecylglycerone 3-phosphate + hexadecanoate + H(+) [RHEA:40659] PMID:6833249
  1-hexadecanoylglycerone 3-phosphate + a long-chain fatty acid => a 1-acylglycerone 3-phosphate + hexadecanoate [RHEA:40727] PMID:6833249
  Cofactors: FAD
  Location: Peroxisome membrane. Peroxisome
